Methylnitrosourea (part 1 of 2)
Rattus norvegicus, Comparative Toxicogenomics Database, MeSH D008770

Methylnitrosourea results in increased expression of mRNA:
- Adamts1, Angptl4, B3galt1, Bcl10, Ccl2, Ccl3, Ccl4, Clu, Crem, Depdc7, Dusp5, Ezr, F3, Faim2, Fos, Gbp2, Hivep2, Hmox1, Ier3, Il1b, Irf1, Junb, Lcn2, Mlf1, Mmp3, Myc, Oaf, Ogfrl1, Piezo1, RT1-A2, S100a3, Scg2, Sphk1, Spry2, Tgif1, Timp1, Tinagl1, Tnfrsf12a, Tnip2, Tp53, Tspo, Ube2j1, Upp1 (PMID 17412507)
- Acly, Agtr1b, Cbr1, Cdk1, Dbi, Elovl6, Fasn, Hmgb2, Me1, Mpc1, Pc, Pdk1, Rbp4, Stmn1, Thrsp, Tkt, ZFP128 (PMID 16525678)
- Bax, Bdnf, Casp6, Casp8, Cdkn1a, Grin2a, Mdm2, Mgmt, Tnf (PMID 28688903)
- Ca2, Fabp3, Il17b, Pkib, Rt1-ec2, Wnt5a (PMID 17341692)
- Cyp27b1, Rara (PMID 21843606)
- Egf, Esr1 (PMID 39197506)
- Mir185, Mir96 (PMID 30336191)
- Aurka (PMID 12124350)
- Gpx2 (PMID 18056462)
- Il10 (PMID 14999141)

Methylnitrosourea results in decreased expression of mRNA:
- Ccn2, Cldn7, Col4a3, Dbp, Nectin1, Nnat, Scn10a, Spp1 (PMID 16525678)
- Asns, Cep290, Cyp2j3, Mthfd2, Nrxn3 (PMID 17412507)
- Cdh22, Col5a3, Mbp, Thrsp, Tnfrsf11b (PMID 17341692)
- Dpysl3, Gfap, Grin2a (PMID 28688903)
- Fhit (PMID 15937960)
- Opn4 (PMID 16580133)

Methylnitrosourea results in increased expression of protein:
- Ccnd1, Ccnd3, Gfap, Nes, Pcna (PMID 18155124)
- Hif1a, Hk2, Mki67, Pkm, Slc2a1 (PMID 38977090)
- Fos, Jun (PMID 16168987)
- Igf1r, Insr (PMID 16237195)
- Akr1b15 (PMID 11565795)
- Bax (PMID 16011256)
- Gpx2 (PMID 18056462)
- Hmgb2 (PMID 29877212)
- Il10 (PMID 14999141)
- Nfkbia (PMID 15960898)
- Rela (PMID 16098260)
- Src (PMID 22245120)

Methylnitrosourea results in increased phosphorylation of protein:
- Eif4ebp1, Mtor (PMID 38977090)
- Jun, Mapk8 (PMID 16168987)
- Irs1 (PMID 16237195)
- Rb1 (PMID 15581186)
- Tp53 (PMID 18593901)

Methylnitrosourea results in decreased expression of protein:
- Bcl2 (PMID 16011256)
- Cdkn1a (PMID 15581186)
- Fhit (PMID 15937960)
- Fshb (PMID 22245120)
- Opn4 (PMID 16580133)
- Rela (PMID 16762860)

Methylnitrosourea results in increased mutagenesis of gene:
- Actb, Hras, IGH-7 (PMID 10767621)
- Hprt1 (PMID 18249417)
- Piga (PMID 20202993)

Methylnitrosourea results in increased activity of protein:
- Capn2 (PMID 17069801)
- Cdk2 (PMID 15581186)
- Mapk8 (PMID 18593901)
- Nnmt (PMID 6652621)
- Parp1 (PMID 16168987)

Methylnitrosourea affects the expression of mRNA:
- Ncor2, Rxrg, Thra, Thrb (PMID 21843606)

Methylnitrosourea results in decreased activity of protein:
- Capn1 (PMID 17069801)
- Cat (PMID 39197506)
- Dnpep (PMID 16537183)

Methylnitrosourea results in increased cleavage of protein:
- Cdk5r1, Sptan1 (PMID 17069801)

Methylnitrosourea results in decreased lipidation of protein:
- Cd59b (PMID 27931811)

Methylnitrosourea results in decreased phosphorylation of protein:
- Esr1 (PMID 22245120)

Methylnitrosourea results in increased methylation of intron:
- Fhit (PMID 15937960)

Methylnitrosourea results in increased methylation of promoter:
- Fhit (PMID 15937960)

Methylnitrosourea results in increased mutagenesis of:
- Piga (PMID 22923490)

Methylnitrosourea results in increased expression of:
- Ptgs2 (PMID 28688903)

Methylnitrosourea affects the activity of protein:
- Rela (PMID 16098260)

Methylnitrosourea affects the localization of protein:
- Rela (PMID 15960898)

Methylnitrosourea results in decreased expression of protein modified form:
- Rela (PMID 17137578)

Methylnitrosourea affects the expression of protein:
- Syp (PMID 18155124)

Interactions in context:
- AFP protein modified form results in decreased susceptibility to Methylnitrosourea (PMID 16322315)
- [Estradiol co-treated with Progesterone co-treated with Methylnitrosourea] results in increased phosphorylation of AKT1 protein (PMID 22465879)
- [Methylnitrosourea co-treated with Testosterone] results in increased expression of and results in increased phosphorylation of AKT1 protein (PMID 25164625)
- Methylnitrosourea results in increased phosphorylation of and results in increased activity of AKT1 protein (PMID 15581186)
- Quercetin inhibits the reaction [[Methylnitrosourea co-treated with Testosterone] results in increased expression of and results in increased phosphorylation of AKT1 protein] (PMID 25164625)
- [Hexachlorobenzene co-treated with Methylnitrosourea] results in increased phosphorylation of AKT2 protein (PMID 22245120)
- [Methylnitrosourea co-treated with Estradiol] results in increased expression of AREG mRNA (PMID 20732338)
- [Methylnitrosourea co-treated with Progesterone co-treated with Estradiol] results in increased expression of AREG mRNA (PMID 20732338)
- [Methylnitrosourea co-treated with Progesterone] results in increased expression of AREG mRNA (PMID 20732338)
- [Estrogens co-treated with Progesterone] inhibits the reaction [Methylnitrosourea results in increased expression of AURKA mRNA] (PMID 12124350)
- [Methylnitrosourea co-treated with Progesterone co-treated with Estradiol] results in decreased expression of BAD mRNA (PMID 20732338)
- [Estradiol co-treated with Progesterone co-treated with Methylnitrosourea] results in decreased expression of BAX protein (PMID 22465879)
- FGF1 protein modified form inhibits the reaction [Methylnitrosourea results in increased expression of BAX protein] (PMID 16011256)
- [Methylnitrosourea co-treated with Estradiol] results in decreased expression of BAX mRNA (PMID 20732338)
- [Methylnitrosourea co-treated with Progesterone co-treated with Estradiol] results in decreased expression of BAX mRNA (PMID 20732338)
- [Methylnitrosourea co-treated with Progesterone] results in decreased expression of BAX mRNA (PMID 20732338)
- Niacinamide inhibits the reaction [Methylnitrosourea results in increased expression of BAX protein] (PMID 16168987)
- [Estradiol co-treated with Progesterone co-treated with Methylnitrosourea] results in increased expression of BCL2 protein (PMID 22465879)
- FGF1 protein modified form inhibits the reaction [Methylnitrosourea results in decreased expression of BCL2 protein] (PMID 16011256)
- [Methylnitrosourea co-treated with Estradiol] results in increased expression of BCL2 mRNA (PMID 20732338)
- [Methylnitrosourea co-treated with Progesterone co-treated with Estradiol] results in increased expression of BCL2 mRNA (PMID 20732338)
- [Methylnitrosourea co-treated with Progesterone] results in increased expression of BCL2 mRNA (PMID 20732338)
- [Estradiol co-treated with Progesterone co-treated with Methylnitrosourea] results in decreased activity of CASP3 protein (PMID 22465879)
- [Methylnitrosourea co-treated with Estradiol] results in decreased expression of CASP3 mRNA (PMID 20732338)
- [Methylnitrosourea co-treated with Progesterone co-treated with Estradiol] results in decreased expression of CASP3 mRNA (PMID 20732338)
- [Methylnitrosourea co-treated with Progesterone] results in decreased expression of CASP3 mRNA (PMID 20732338)
- [Estradiol co-treated with Progesterone co-treated with Methylnitrosourea] results in decreased activity of CASP8 protein (PMID 22465879)
- [Methylnitrosourea co-treated with Progesterone co-treated with Estradiol] results in decreased expression of CASP8 mRNA (PMID 20732338)
- [Methylnitrosourea co-treated with Progesterone co-treated with Estradiol] results in decreased expression of CASP9 mRNA (PMID 20732338)
- [6-hydroxy-5-((p- sulfophenyl)azo)-2-naphthalenesulfonic acid disodium salt co-treated with Methylnitrosourea] results in increased activity of CAT protein (PMID 39197506)
- [Methylnitrosourea co-treated with Estradiol] results in increased expression of CCND1 mRNA (PMID 20732338)
- [Methylnitrosourea co-treated with Estradiol] results in increased expression of CCND1 protein (PMID 20732338)
- [Methylnitrosourea co-treated with Progesterone co-treated with Estradiol] results in increased expression of CCND1 mRNA (PMID 20732338)
- [Methylnitrosourea co-treated with Progesterone co-treated with Estradiol] results in increased expression of CCND1 protein (PMID 20732338)
- [Methylnitrosourea co-treated with Progesterone] results in increased expression of CCND1 mRNA (PMID 20732338)
- [Methylnitrosourea co-treated with Progesterone] results in increased expression of CCND1 protein (PMID 20732338)
- [Methylnitrosourea co-treated with Testosterone] results in increased expression of CCND1 protein (PMID 25164625)
- Methylnitrosourea promotes the reaction [sodium arsenite results in increased expression of CCND1 protein] (PMID 38977090)
- Quercetin inhibits the reaction [[Methylnitrosourea co-treated with Testosterone] results in increased expression of CCND1 protein] (PMID 25164625)
- [Methylnitrosourea results in increased mutagenesis of and results in decreased activity of PIGA protein] which affects the localization of CD59 protein (PMID 19965957)
- [Methylnitrosourea results in increased mutagenesis of PIGA gene] which results in decreased expression of CD59 protein (PMID 20202993)
- [Methylnitrosourea co-treated with Testosterone] results in decreased expression of CDH1 mRNA (PMID 25164625)
- [Methylnitrosourea co-treated with Testosterone] results in decreased expression of CDH1 protein (PMID 25164625)
- Quercetin inhibits the reaction [[Methylnitrosourea co-treated with Testosterone] results in decreased expression of CDH1 mRNA] (PMID 25164625)
- Quercetin inhibits the reaction [[Methylnitrosourea co-treated with Testosterone] results in decreased expression of CDH1 protein] (PMID 25164625)
- [Methylnitrosourea co-treated with Testosterone] results in increased expression of CDH2 mRNA (PMID 25164625)
- [Methylnitrosourea co-treated with Testosterone] results in increased expression of CDH2 protein (PMID 25164625)
- Quercetin inhibits the reaction [[Methylnitrosourea co-treated with Testosterone] results in increased expression of CDH2 mRNA] (PMID 25164625)
- Quercetin inhibits the reaction [[Methylnitrosourea co-treated with Testosterone] results in increased expression of CDH2 protein] (PMID 25164625)
- [bisphenol A co-treated with Diethylhexyl Phthalate] promotes the reaction [[Diethylnitrosamine co-treated with Methylnitrosourea co-treated with diisopropanolnitrosamine] results in increased phosphorylation of CREB1 protein] (PMID 34186418)
- [bisphenol A co-treated with Diethylnitrosamine co-treated with Methylnitrosourea co-treated with diisopropanolnitrosamine] results in increased phosphorylation of CREB1 protein (PMID 34186418)
- [Diethylhexyl Phthalate co-treated with Diethylnitrosamine co-treated with Methylnitrosourea co-treated with diisopropanolnitrosamine] results in increased phosphorylation of CREB1 protein (PMID 34186418)
- [Diethylnitrosamine co-treated with Methylnitrosourea co-treated with diisopropanolnitrosamine] results in increased phosphorylation of CREB1 protein (PMID 34186418)
- Methylnitrosourea inhibits the reaction [Iodine results in increased expression of DIO1 mRNA] (PMID 15922087)
- [6-hydroxy-5-((p- sulfophenyl)azo)-2-naphthalenesulfonic acid disodium salt co-treated with Methylnitrosourea] results in increased expression of EGF mRNA (PMID 39197506)
- Hexachlorobenzene promotes the reaction [Methylnitrosourea promotes the reaction [EGFR protein binds to SRC protein]] (PMID 22245120)
- Hexachlorobenzene promotes the reaction [Methylnitrosourea results in increased phosphorylation of EGFR protein] (PMID 22245120)
- [Methylnitrosourea co-treated with Testosterone] results in increased expression of and results in increased phosphorylation of EGFR protein (PMID 25164625)
- Methylnitrosourea promotes the reaction [EGFR protein binds to SRC protein] (PMID 22245120)
- Methylnitrosourea promotes the reaction [Hexachlorobenzene promotes the reaction [EGFR protein binds to SRC protein]] (PMID 22245120)
- Methylnitrosourea promotes the reaction [Hexachlorobenzene results in increased phosphorylation of EGFR protein] (PMID 22245120)
- Methylnitrosourea results in increased phosphorylation of and results in decreased expression of EGFR protein (PMID 22245120)
- Quercetin inhibits the reaction [[Methylnitrosourea co-treated with Testosterone] results in increased expression of and results in increased phosphorylation of EGFR protein] (PMID 25164625)
- [Estradiol co-treated with Progesterone co-treated with Methylnitrosourea] results in increased phosphorylation of EIF4EBP1 protein (PMID 22465879)
- Methylnitrosourea promotes the reaction [sodium arsenite results in increased phosphorylation of EIF4EBP1 protein] (PMID 38977090)
- sodium arsenite promotes the reaction [Methylnitrosourea results in increased phosphorylation of EIF4EBP1 protein] (PMID 38977090)
- [6-hydroxy-5-((p- sulfophenyl)azo)-2-naphthalenesulfonic acid disodium salt co-treated with Methylnitrosourea] results in increased expression of ESR1 mRNA (PMID 39197506)
- [6-hydroxy-5-((p- sulfophenyl)azo)-2-naphthalenesulfonic acid disodium salt co-treated with Methylnitrosourea] results in increased expression of ESR1 protein (PMID 39197506)
- [bisphenol A co-treated with Diethylhexyl Phthalate] promotes the reaction [[Diethylnitrosamine co-treated with Methylnitrosourea co-treated with diisopropanolnitrosamine] results in increased expression of ESR1 mRNA] (PMID 34186418)
- [bisphenol A co-treated with Diethylhexyl Phthalate] promotes the reaction [[Diethylnitrosamine co-treated with Methylnitrosourea co-treated with diisopropanolnitrosamine] results in increased expression of ESR1 protein] (PMID 34186418)
- [bisphenol A co-treated with Diethylnitrosamine co-treated with Methylnitrosourea co-treated with diisopropanolnitrosamine] results in increased expression of ESR1 mRNA (PMID 34186418)
- [bisphenol A co-treated with Diethylnitrosamine co-treated with Methylnitrosourea co-treated with diisopropanolnitrosamine] results in increased expression of ESR1 protein (PMID 34186418)
- [Diethylhexyl Phthalate co-treated with Diethylnitrosamine co-treated with Methylnitrosourea co-treated with diisopropanolnitrosamine] results in increased expression of ESR1 mRNA (PMID 34186418)
- [Diethylhexyl Phthalate co-treated with Diethylnitrosamine co-treated with Methylnitrosourea co-treated with diisopropanolnitrosamine] results in increased expression of ESR1 protein (PMID 34186418)
- [Diethylnitrosamine co-treated with Methylnitrosourea co-treated with diisopropanolnitrosamine] results in increased expression of ESR1 mRNA (PMID 34186418)
- [Diethylnitrosamine co-treated with Methylnitrosourea co-treated with diisopropanolnitrosamine] results in increased expression of ESR1 protein (PMID 34186418)
- ESR1 protein results in increased susceptibility to Methylnitrosourea (PMID 15528971)
- Hexachlorobenzene promotes the reaction [Methylnitrosourea results in decreased phosphorylation of ESR1 protein] (PMID 22245120)
- [Methylnitrosourea co-treated with 9,10-Dimethyl-1,2-benzanthracene] results in decreased expression of ESR1 protein (PMID 16891317)
- Methylnitrosourea inhibits the reaction [Hexachlorobenzene promotes the reaction [ESR1 protein binds to SRC protein]] (PMID 22245120)
- Methylnitrosourea results in increased expression of and affects the localization of FGFR1 protein (PMID 15581186)
- Methylnitrosourea results in increased expression of and affects the localization of FGFR2 protein (PMID 15581186)
- Methylnitrosourea results in increased expression of and affects the localization of FGFR4 protein (PMID 15581186)
- Niacinamide inhibits the reaction [Methylnitrosourea results in increased expression of FOS protein] (PMID 16168987)
- [tetramethylpyrazine affects the expression of FOS mRNA] which results in decreased susceptibility to Methylnitrosourea (PMID 16268501)
- Hexachlorobenzene inhibits the reaction [Methylnitrosourea results in decreased expression of FSHB protein] (PMID 22245120)
- GH1 gene mutant form results in decreased susceptibility to Methylnitrosourea (PMID 12082019)
- [Estradiol co-treated with Progesterone co-treated with Methylnitrosourea] results in increased expression of GRB2 mRNA (PMID 22465879)
- [Estradiol co-treated with Progesterone co-treated with Methylnitrosourea] results in increased expression of GRB2 protein (PMID 22465879)
- [Methylnitrosourea co-treated with Testosterone] results in decreased expression of GSK3B protein (PMID 25164625)
- Quercetin inhibits the reaction [[Methylnitrosourea co-treated with Testosterone] results in decreased expression of GSK3B protein] (PMID 25164625)
- [bisphenol A co-treated with Diethylnitrosamine co-treated with Methylnitrosourea co-treated with diisopropanolnitrosamine] results in increased expression of HDAC6 mRNA (PMID 34186418)
- [bisphenol A co-treated with Diethylnitrosamine co-treated with Methylnitrosourea co-treated with diisopropanolnitrosamine] results in increased expression of HDAC6 protein (PMID 34186418)
- [Diethylhexyl Phthalate co-treated with bisphenol A co-treated with Diethylnitrosamine co-treated with Methylnitrosourea co-treated with diisopropanolnitrosamine] results in increased expression of HDAC6 mRNA (PMID 34186418)
- [Diethylhexyl Phthalate co-treated with bisphenol A co-treated with Diethylnitrosamine co-treated with Methylnitrosourea co-treated with diisopropanolnitrosamine] results in increased expression of HDAC6 protein (PMID 34186418)
- [Diethylhexyl Phthalate co-treated with Diethylnitrosamine co-treated with Methylnitrosourea co-treated with diisopropanolnitrosamine] results in increased expression of HDAC6 mRNA (PMID 34186418)
- [Diethylhexyl Phthalate co-treated with Diethylnitrosamine co-treated with Methylnitrosourea co-treated with diisopropanolnitrosamine] results in increased expression of HDAC6 protein (PMID 34186418)
- Methylnitrosourea promotes the reaction [sodium arsenite results in increased phosphorylation of HIF1A protein] (PMID 38977090)
- sodium arsenite promotes the reaction [Methylnitrosourea results in increased phosphorylation of HIF1A protein] (PMID 38977090)
